Reaction: Reduced glutathione + Leukotriene A4 <-> Leukotriene C4 (SABIO-RK)
Pathways: Arachidonic acid metabolism; Metabolic pathways
KEGG Reaction: R03059
MetaNetX Reaction: MNXR145474
Rhea Reaction: 17620
MetaCyc Reaction: LEUKOTRIENE-C4-SYNTHASE-RXN

Homo sapiens: leukotriene-C4 synthase (EC 4.4.1.20).
  - Leukotriene A4 + Reduced glutathione => Leukotriene C4; pH 7.6, 22 °C; concentration(Leukotriene A4) 2e-05 M, concentration(Reduced glutathione) 0.01 M, Km(Leukotriene A4) 6e-06 to 2e-05 M, Km(Reduced glutathione) 0.0005 to 0.002 M
  - Reduced glutathione + Leukotriene A4 => Leukotriene C4; recombinant; pH 7.6, 22 °C; concentration(Reduced glutathione) 0 to 0.01 M, concentration(unknown compound) 1.5e-05 to 0.0005 mg/ml, concentration(Leukotriene A4) 0 to 0.02 M, Km(Reduced glutathione) 0.0014 M, Km(Leukotriene A4) 7.4e-06 M, Vmax 0.000855 mol s^-1 g^-1
Homo sapiens: leukotriene-C4 synthase (EC 4.4.1.20). Source: Site-directed mutagenesis of human Leukotriene C4 synthase (PMID 9153254).
  - Reduced glutathione + Leukotriene A4 => Leukotriene C4; pH 7.6, 22 °C; concentration(Leukotriene A4) 0.02 M, Km(Leukotriene A4) 9.5e-06 M, concentration(Reduced glutathione) 0.01 M
  - Reduced glutathione + Leukotriene A4 => Leukotriene C4; pH 7.6, 22 °C; concentration(Leukotriene A4) 0.02 M, concentration(Reduced glutathione) 0.01 M, Km(Leukotriene A4) 5.6e-06 M
Homo sapiens: leukotriene-C4 synthase (EC 4.4.1.20), LTC4S (Q16873). Source: Site-directed mutagenesis of human Leukotriene C4 synthase (PMID 9153254).
  - Reduced glutathione + Leukotriene A4 => Leukotriene C4
  - Leukotriene A4 + Reduced glutathione => Leukotriene C4
  values for wildtype, pH 7.6, 22.0 °C: Km(Reduced glutathione) 0.0005 M, Km(Leukotriene A4) 6e-06 M, Km(Reduced glutathione) 0.0014 M, Km(Leukotriene A4) 7.4e-06 M
  values for mutant R51H, pH 7.6, 22.0 °C: Km(Leukotriene A4) 6.4e-06 M, Km(Reduced glutathione) 0.0038 M, Km(Leukotriene A4) 6.3e-06 M, Km(Reduced glutathione) 0.0015 M
  values for mutant Y93F, pH 7.6, 22.0 °C: Km(Leukotriene A4) 2e-05 M, Km(Reduced glutathione) 0.01 M, Km(Reduced glutathione) 0.099 M, Km(Leukotriene A4) 5.4e-06 M
  values for mutant C82V, pH 7.6, 22.0 °C: Km(Reduced glutathione) 0.002 M, Km(Leukotriene A4) 1.09e-05 M, Km(Reduced glutathione) 0.0009 M, Km(Leukotriene A4) 6.3e-06 M
  values for mutant A52S, pH 7.6, 22.0 °C: Km(Reduced glutathione) 0.03 M, Km(Leukotriene A4) 4.5e-06 M
  values for mutant Y59F, pH 7.6, 22.0 °C: Km(Leukotriene A4) 1.9e-05 M, Km(Reduced glutathione) 0.0155 M
  values for mutant Y109I, pH 7.6, 22.0 °C: Km(Reduced glutathione) 0.0016 M, Km(Leukotriene A4) 2e-05 M
  values for mutant Y97F, pH 7.6, 22.0 °C: Km(Leukotriene A4) 1.65e-05 M, Km(Reduced glutathione) 0.0165 M
  values for mutant N55A, pH 7.6, 22.0 °C: Km(Leukotriene A4) 7.7e-06 M, Km(Reduced glutathione) 0.0107 M
  values for mutant V49F, pH 7.6, 22.0 °C: Km(Reduced glutathione) 0.0092 M, Km(Leukotriene A4) 1e-05 M
  values for mutant R51K, pH 7.6, 22.0 °C: Km(Reduced glutathione) 0.0023 M, Km(Leukotriene A4) 9.4e-06 M
  values for mutant V69T, pH 7.6, 22.0 °C: Km(Reduced glutathione) 0.002 M, Km(Leukotriene A4) 1.9e-05 M
  values for mutant L62T, pH 7.6, 22.0 °C: Km(Reduced glutathione) 0.0025 M, Km(Leukotriene A4) 6.7e-06 M
  values for mutant R511/wildtype, pH 7.6, 22.0 °C: Km(Reduced glutathione) 0.0032 M, Km(Leukotriene A4) 6.5e-06 M
  values for wildtype chimeric hybrid C, pH 7.6, 22.0 °C: Km(Leukotriene A4) 9.5e-06 M
  values for wildtype chimeric hybrid A, pH 7.6, 22.0 °C: Km(Leukotriene A4) 5.6e-06 M
Homo sapiens: leukotriene-C4 synthase (EC 4.4.1.20), LTC4S (Q16873). Source: Kinetic mechanism of glutathione conjugation to leukotriene A4 by leukotriene C4 synthase (PMID 9554994).
  - Reduced glutathione + Leukotriene A4 => Leukotriene C4; tissue THP-1 cell; rate law Random rapid equilibrium with substrate inhibition; 25 °C; Km(Reduced glutathione) 0.0004 ± 0.0002 M, concentration(unknown compound) 3e-05 mg/ml, concentration(Reduced glutathione) 0.0001 to 0.008 M, Km(Leukotriene A4) 4e-05 ± 1.8e-05 M, Vmax 2.333e-07 ± 6.667e-08 M s^-1, concentration(Leukotriene A4) 5e-06 to 0.0002 M, Ki(Leukotriene A4) 2.3e-06 ± 1.7e-06 M
  - Reduced glutathione + Leukotriene A4 => Leukotriene C4; tissue THP-1 cell; inhibited by (R)-2-(2-((S)-1-(4-Chlorobenzyl)-4-methyl-6-((5-phenylpyridin-2-yl)methoxy)-4,5-dihydro-1H-thiopyrano[2,3,4-cd]indol-2-yl)ethoxy)butanoic acid; rate law Competitive inhibition; 25 °C; concentration(unknown compound) 3e-05 mg/ml, Ki((R)-2-(2-((S)-1-(4-Chlorobenzyl)-4-methyl-6-((5-phenylpyridin-2-yl)methoxy)-4,5-dihydro-1H-thiopyrano[2,3,4-cd]indol-2-yl)ethoxy)butanoic acid) 0.0007 ± 0.0001 M, Vmax 4.167e-08 ± 1.667e-09 M s^-1, Km(Reduced glutathione) 0.0007 ± 0.0001 M, concentration(Leukotriene A4) 2e-05 M, concentration(Reduced glutathione) 0 to 0.005 M, concentration((R)-2-(2-((S)-1-(4-Chlorobenzyl)-4-methyl-6-((5-phenylpyridin-2-yl)methoxy)-4,5-dihydro-1H-thiopyrano[2,3,4-cd]indol-2-yl)ethoxy)butanoic acid) 0 to 5e-06 M
  - Leukotriene A4 + Reduced glutathione => Leukotriene C4; tissue THP-1 cell; inhibited by (R)-2-(2-((S)-1-(4-Chlorobenzyl)-4-methyl-6-((5-phenylpyridin-2-yl)methoxy)-4,5-dihydro-1H-thiopyrano[2,3,4-cd]indol-2-yl)ethoxy)butanoic acid; rate law Noncompetitive inhibition; 25 °C; Vmax 8.167e-08 ± 3.333e-09 M s^-1, concentration(Leukotriene A4) 0 to 5e-05 M, concentration(unknown compound) 3e-05 mg/ml, concentration(Reduced glutathione) 0.002 M, Ki((R)-2-(2-((S)-1-(4-Chlorobenzyl)-4-methyl-6-((5-phenylpyridin-2-yl)methoxy)-4,5-dihydro-1H-thiopyrano[2,3,4-cd]indol-2-yl)ethoxy)butanoic acid) 5.8e-06 ± 4e-07 M, Km(Leukotriene A4) 4.5e-05 ± 3e-06 M, concentration((R)-2-(2-((S)-1-(4-Chlorobenzyl)-4-methyl-6-((5-phenylpyridin-2-yl)methoxy)-4,5-dihydro-1H-thiopyrano[2,3,4-cd]indol-2-yl)ethoxy)butanoic acid) 0 to 1e-05 M
  - Leukotriene A4 + Reduced glutathione => Leukotriene C4; tissue THP-1 cell; inhibited by (R)-2-(2-((S)-1-(4-Chlorobenzyl)-4-methyl-6-((5-phenylpyridin-2-yl)methoxy)-4,5-dihydro-1H-thiopyrano[2,3,4-cd]indol-2-yl)ethoxy)butanoic acid
  - Reduced glutathione + Leukotriene A4 => Leukotriene C4; tissue THP-1 cell; inhibited by (R)-2-(2-((S)-1-(4-Chlorobenzyl)-4-methyl-6-((5-phenylpyridin-2-yl)methoxy)-4,5-dihydro-1H-thiopyrano[2,3,4-cd]indol-2-yl)ethoxy)butanoic acid
  - Reduced glutathione + Leukotriene A4 => Leukotriene C4; tissue THP-1 cell; inhibited by (R)-2-(2-((S)-1-(4-Chlorobenzyl)-4-methyl-6-((5-phenylpyridin-2-yl)methoxy)-4,5-dihydro-1H-thiopyrano[2,3,4-cd]indol-2-yl)ethoxy)butanoic acid; rate law Random rapid equilibrium with substrate inhibition and competitive inhibition; 25 °C; Km(Reduced glutathione) 0.0004 ± 0.0001 M, concentration(unknown compound) 3e-05 mg/ml, Vmax 1.633e-07 ± 1.333e-09 M s^-1, concentration((R)-2-(2-((S)-1-(4-Chlorobenzyl)-4-methyl-6-((5-phenylpyridin-2-yl)methoxy)-4,5-dihydro-1H-thiopyrano[2,3,4-cd]indol-2-yl)ethoxy)butanoic acid) 0 to 5e-06 M, Ki((R)-2-(2-((S)-1-(4-Chlorobenzyl)-4-methyl-6-((5-phenylpyridin-2-yl)methoxy)-4,5-dihydro-1H-thiopyrano[2,3,4-cd]indol-2-yl)ethoxy)butanoic acid) 4e-07 ± 1e-07 M, Km(Leukotriene A4) 5.5e-05 ± 6e-06 M, concentration(Reduced glutathione) 0 to 0.0025 M, Ki(Leukotriene C4) 5.8e-06 ± 2.9e-06 M, concentration(Leukotriene A4) 2e-05 M
  - Reduced glutathione + Leukotriene A4 => Leukotriene C4; tissue THP-1 cell; inhibited by (R)-2-(2-((S)-1-(4-Chlorobenzyl)-4-methyl-6-((5-phenylpyridin-2-yl)methoxy)-4,5-dihydro-1H-thiopyrano[2,3,4-cd]indol-2-yl)ethoxy)butanoic acid; rate law Random rapid equilibrium with substrate inhibition and competitive inhibition; 25 °C; Ki((R)-2-(2-((S)-1-(4-Chlorobenzyl)-4-methyl-6-((5-phenylpyridin-2-yl)methoxy)-4,5-dihydro-1H-thiopyrano[2,3,4-cd]indol-2-yl)ethoxy)butanoic acid) 8e-07 ± 4e-07 M, Km(Leukotriene A4) 4.7e-05 ± 6e-06 M, Ki(Leukotriene C4) 1.2e-05 ± 6e-06 M, Km(Reduced glutathione) 0.0003 ± 0.0001 M, Vmax 8.5e-08 ± 8.333e-09 M s^-1, concentration(Reduced glutathione) 0.002 M, concentration(Leukotriene A4) 4e-06 to 4e-05 M, concentration((R)-2-(2-((S)-1-(4-Chlorobenzyl)-4-methyl-6-((5-phenylpyridin-2-yl)methoxy)-4,5-dihydro-1H-thiopyrano[2,3,4-cd]indol-2-yl)ethoxy)butanoic acid) 0 to 1e-05 M, concentration(unknown compound) 3e-05 mg/ml